Pathway: XMP biosynthesis via salvage pathway
Organism: Shigella dysenteriae serotype 1 (strain Sd197)

Class: Purine metabolism

Sub-pathway: XMP from xanthine
Step 1 of 1: Xanthine-guanine phosphoribosyltransferase, gene gpt (SDY_0479), UniProt Q32J21, EC 2.4.2.-, 2.4.2.22
  guanine + 5-phospho-alpha-D-ribose 1-diphosphate => GMP + diphosphate [RHEA:25424]
  xanthine + 5-phospho-alpha-D-ribose 1-diphosphate => XMP + diphosphate [RHEA:10800]
  hypoxanthine + 5-phospho-alpha-D-ribose 1-diphosphate => IMP + diphosphate [RHEA:17973]
  Cofactors: Mg(2+)
  Location: Cell inner membrane; Peripheral membrane protein
  Evidence for the pathway: by sequence model
